# Esam
Organism: Mus musculus
Protein name: Endothelial cell-selective adhesion molecule

Ligands in cell-cell communication lists:
1. Esam (Endothelial cell-selective adhesion molecule): listed by Baccin 2020, CellChatDB v2, ConnectomeDB2025, NicheNet v1; ESAM signalling; cell-cell contact; KEGG: mmu04514; membrane ligand; curators' verdict: correct; PMID 11279107
2. Selplg (P-selectin glycoprotein ligand 1): listed by Cain 2020, LIANA mouse consensus, NicheNet v1, Skelly 2018; predicted
3. A0A0G2JF74: listed by OmniPath ligrecextra; PMID 32196115